Reaction: H2O + Carumonam <-> Substituted beta-amino acid (SABIO-RK)
MetaNetX Reaction: MNXR131113

Providencia stuartii: beta-lactamase (EC 3.5.2.6), bla TEM-60 (O68473). Source: Ceftazidime and aztreonam resistance in Providencia stuartii: characterization of a natural TEM-derived extended-spectrum beta-lactamase, TEM-60 (PMID 9624494).
  - H2O + Carumonam => Substituted beta-amino acid; rate law Michaelis-Menten; recombinant; Km(Carumonam) 1.7e-05 M, kcat/Km(Carumonam) 1e+04 M^-1 s^-1, kcat 0.2 s^-1